MNXR156483: Lipopolysaccharide with a short O-antigenconsisting of 15 repeat unitsgroup O:21 export

Reaction: Extracellular lipopolysaccharide group O:21 with a short O antigen polysaccharide (MNXM1092097) [side 1] = Extracellular lipopolysaccharide group O:21 with a short O antigen polysaccharide (MNXM1092097) [side 2]
Mass and charge balanced. Transport between compartments.
Compounds:
- Extracellular lipopolysaccharide group O:21 with a short O antigen polysaccharide (MNXM1092097; biggM:LPS21_ST)

The same reaction in each source database:
- BiGG EX_LPS21_ST_e (Lipopolysaccharide with a short O-antigenconsisting of 15 repeat unitsgroup O:21 export): Extracellular lipopolysaccharide group O:21 with a short O antigen polysaccharide [model boundary] = Extracellular lipopolysaccharide group O:21 with a short O antigen polysaccharide [extracellular]
- BiGG LPS21TST (Lipopolysaccharide with a short O-antigen consisting of 15 repeat units group O:21 lpt translocase via ATP binding cassette): Extracellular lipopolysaccharide group O:21 with a short O antigen polysaccharide [extracellular] = Extracellular lipopolysaccharide group O:21 with a short O antigen polysaccharide [periplasm]
